Organism: Homo sapiens

Regulation collected from pathway and interaction resources:
- MYC (Myc proto-oncogene protein) inhibits [this gene product] [SPIKE; PMID 17093053]
- AR (Androgen receptor) regulates transcription of [this gene product] [HTRIdb; PMID 20610535]
- FOXP3 (Forkhead box protein P3) regulates transcription of [this gene product] [HTRIdb; PMID 20554955]

Intercellular roles and location: intracellular, transmembrane

Target: DOP1B
Identifier: Q9Y3R5
Protein name: Protein DOP1B